Ortholog: abhydrolase domain-containing protein 6
KEGG ortholog K13700
Symbol: ABHD6
EC: 3.1.1.23

## Reactions catalysed
* 2-Acylglycerol + H2O <=> Glycerol + Fatty acid (R01352)

## Pathways
* Retrograde endocannabinoid signaling (map04723)

## Functional classification
* KEGG Orthology (KO) > Brite Hierarchies > Protein families: metabolism > Peptidases and inhibitors
* Enzymes > 3. Hydrolases > 3.1  Acting on ester bonds > 3.1.1  Carboxylic-ester hydrolases > 3.1.1.23  acylglycerol lipase
* Peptidases and inhibitors > Serine peptidases > Family S33

## Genes in model organisms
* Homo sapiens (human): ABHD6
* Mus musculus (house mouse): Abhd6
* Rattus norvegicus (rat): Abhd6
* Danio rerio (zebrafish): abhd6b, abhd6a

## Cross-references
* GO: 0047372

## References
* Marrs WR et al. The serine hydrolase ABHD6 controls the accumulation and efficacy of 2-AG at cannabinoid receptors. Nat Neurosci 13:951-7 (2010) doi:10.1038/nn.2601
* Blankman JL et al. A comprehensive profile of brain enzymes that hydrolyze the endocannabinoid 2-arachidonoylglycerol. Chem Biol 14:1347-56 (2007) doi:10.1016/j.chembiol.2007.11.006
